alpha-Pinene degradation pathway (EAWAG Biocatalysis/Biodegradation Database)

Alpha-Pinene is a monoterpene that may be a significant factor affecting bacterial activities in nature. It is a major component in tea-tree oils, and gives off a piney smelling odor. Terpenes are widely used as flavorings, deodorants, and medicines (as in the treatment of acne).
It is not clear whether the enzymes from B. pallidus here named "alpha-pinene dehydrogenase" and "alpha-pinene monooxygenase" are the same enzyme or two different enzymes. Indeed, these pathways may be catalyzed by a limited number of isomerase, monooxygenase and dehydrogenase enzymes with broad substrate specificities. Glycine mediates the isomerization of cis-2-Methyl-5-isopropylhexa-2,5-dienoic acid to trans-2-Methyl-5-isopropylhexa-2,5-dienoic acid. The beta-oxidation reactions transforming cis/trans-2-Methyl-5-isopropylhexa-2,5-dienoic acid to 3-Isopropylbut-3-enoic acid are postulated (Savithiry et al., 1998).
The following is a text-format alpha-Pinene pathway map. Organisms which can initiate the pathway are given, but other organisms may also carry out later steps. Follow the links for more information on compounds or reactions.
|-----------
Organisms known to start this pathway: Bacillus pallidus; Nocardia sp.; Pseudomonas fluorescens; Pseudomonas putida.

Reactions in order from the starting compound:
1. alpha-pinene dehydrogenase (EC 1.14.-.-): alpha-Pinene + O2 + 2H+ + 2e- => Myrtenol + H2O; rule bt0332: aliphatic Methyl [H0] to primary Alcohol; reference: Savithiry N, Gage D, Fu W, Oriel P. Biodegradation (1998) 9(5): 337-41.
2. alpha-pinene lyase (EC 5.5.1.-): alpha-Pinene => Limonene; reference: Savithiry N, Gage D, Fu W, Oriel P. Biodegradation (1998) 9(5): 337-41.
3. alpha-pinene monooxygenase (EC 1.14.-.-): alpha-Pinene + O2 + 2H+ + 2e- => Pinocarveol + H2O; reference: Savithiry N, Gage D, Fu W, Oriel P. Biodegradation (1998) 9(5): 337-41.
4. alpha-pinene monooxygenase[NADH] (EC 1.14.13.155): alpha-Pinene + NADH + H+ + O2 => alpha-Pinene oxide + NAD+ + H2O; rule bt0399: 1-Methylcyclohexene derivative to 1,2-Epoxy-1-Methylcyclohexane derivative; reference: Colocousi, A., Leak, D. J., & Saqib, K. M. (1996). Mutants of Pseudomonas fluorescens NCIMB 11671 defective in the catabolism of alpha-pinene. Appl Microbiol Biotechnol, 45, 822-830.
5. trans-2-methyl-5-isopropylhexa-2,5-dienal dehydrogenase (EC 1.2.1.-): trans-2-Methyl-5-isopropylhexa-2,5-dienal + NAD+ + H2O => trans-2-Methyl-5-isopropylhexa-2,5-dienoic acid + NADH + H+; rule bt0003: Aldehyde to Carboxylate; reference: Griffiths ET, Bociek SM, Harries PC, Jeffcoat R, Sissons DJ, Trudgill PW. J Bacteriol (1987) 169(11): 4972-9.
6. myrtenol dehydrogenase (EC 1.1.-.-): Myrtenol => Myrtenal + 2H+ + 2e-; rule bt0001: primary Alcohol to Aldehyde; reference: Savithiry N, Gage D, Fu W, Oriel P. Biodegradation (1998) 9(5): 337-41.
7. limonene 6-monooxygenase (EC 1.14.13.48): Limonene + NADPH + O2 => Carveol + NADP+ + OH-; reference: Savithiry N, Gage D, Fu W, Oriel P. Biodegradation (1998) 9(5): 337-41.
8. pinocarveol isomerase (EC 5.5.1.-): Pinocarveol => Carveol; reference: Savithiry N, Gage D, Fu W, Oriel P. Biodegradation (1998) 9(5): 337-41.
9. pinocarveol dehydrogenase (EC 1.1.-.-): Pinocarveol => Pinocarvone + 2H+ + 2e-; rule bt0002: secondary Alcohol to Ketone; reference: Savithiry N, Gage D, Fu W, Oriel P. Biodegradation (1998) 9(5): 337-41.
10. alpha-pinene oxide lyase (EC 5.5.1.10): alpha-Pinene oxide => cis-2-Methyl-5-isopropylhexa-2,5-dienal; reference: Griffiths ET, Harries PC, Jeffcoat R, Trudgill PW. J Bacteriol (1987) 169(11): 4980-3.
11. trans-2-methyl-5-isopropylhexa-2,5-dienoate-CoA ligase (EC 6.2.1.-): trans-2-Methyl-5-isopropylhexa-2,5-dienoic acid + ATP + CoASH => trans-2-Methyl-5-isopropylhexa-2,5-dienoyl-CoA + AMP + PPi; reference: Griffiths ET, Bociek SM, Harries PC, Jeffcoat R, Sissons DJ, Trudgill PW. J Bacteriol (1987) 169(11): 4972-9.
12. myrtenal dehydrogenase (EC 1.2.-.-): Myrtenal + H2O => Myrtenate + 2H+ + 2e-; rule bt0003: Aldehyde to Carboxylate; reference: Savithiry N, Gage D, Fu W, Oriel P. Biodegradation (1998) 9(5): 337-41.
13. carveol dehydrogenase (EC 1.1.1.243): Carveol + NADP+ => Carvone + NADPH + H+; rule bt0002: secondary Alcohol to Ketone; reference: Savithiry N, Gage D, Fu W, Oriel P. Biodegradation (1998) 9(5): 337-41.
14. cis-2-methyl-5-isopropylhexa-2,5-dienal dehydrogenase (EC 1.2.1.-): cis-2-Methyl-5-isopropylhexa-2,5-dienal + NAD+ + H2O => cis-2-Methyl-5-isopropylhexa-2,5-dienoic acid + NADH + H+; rule bt0003: Aldehyde to Carboxylate; reference: Griffiths ET, Bociek SM, Harries PC, Jeffcoat R, Sissons DJ, Trudgill PW. J Bacteriol (1987) 169(11): 4972-9.
15. enoyl-CoA hydratase (EC 4.2.1.17): trans-2-Methyl-5-isopropylhexa-2,5-dienoyl-CoA + H2O => 3-Hydroxy-2,6-dimethyl-5-methylene-heptanoyl-CoA; rule bt0021: 1-Oxo 2- or 3-ene derivative to 1-Oxo-3-hydroxy derivative; reference: Griffiths ET, Bociek SM, Harries PC, Jeffcoat R, Sissons DJ, Trudgill PW. J Bacteriol (1987) 169(11): 4972-9.
16. cis-2-methyl-5-isopropylhexa-2,5-dienoate-CoA ligase (EC 6.2.1.-): cis-2-Methyl-5-isopropylhexa-2,5-dienoic acid + ATP + CoASH => cis-2-Methyl-5-isopropylhexa-2,5-dienoyl-CoA + AMP + PPi; reference: Griffiths ET, Bociek SM, Harries PC, Jeffcoat R, Sissons DJ, Trudgill PW. J Bacteriol (1987) 169(11): 4972-9.
17. 3-hydroxy-2,6-dimethyl-5-methylene-heptanoyl-CoA dehydrogenase (EC 1.1.-.-): 3-Hydroxy-2,6-dimethyl-5-methylene-heptanoyl-CoA + NAD+ => 2,6-Dimethyl-5-methylene-3-oxo-heptanoyl-CoA + NADH + H+; rule bt0002: secondary Alcohol to Ketone; reference: Griffiths ET, Bociek SM, Harries PC, Jeffcoat R, Sissons DJ, Trudgill PW. J Bacteriol (1987) 169(11): 4972-9.
18. enoyl-CoA hydratase (EC 4.2.1.17): cis-2-Methyl-5-isopropylhexa-2,5-dienoyl-CoA + H2O => 3-Hydroxy-2,6-dimethyl-5-methylene-heptanoyl-CoA; rule bt0021: 1-Oxo 2- or 3-ene derivative to 1-Oxo-3-hydroxy derivative; reference: Griffiths ET, Bociek SM, Harries PC, Jeffcoat R, Sissons DJ, Trudgill PW. J Bacteriol (1987) 169(11): 4972-9.
19. 2,6-dimethyl-5-methylene-3-oxo-heptanoyl-CoA C-acetyltransferase (EC 2.3.1.-): 2,6-Dimethyl-5-methylene-3-oxo-heptanoyl-CoA + CoASH => Propanoyl-CoA + 3-Isopropylbut-3-enoyl-CoA; rule bt0161: 3-Ketoacetyl-CoA derivative to CoA thioester + Acetyl-CoA; reference: Griffiths ET, Bociek SM, Harries PC, Jeffcoat R, Sissons DJ, Trudgill PW. J Bacteriol (1987) 169(11): 4972-9.
20. 3-isopropylbut-3-enoyl-CoA thioesterase (EC 3.1.2.-): 3-Isopropylbut-3-enoyl-CoA + H2O => 3-Isopropylbut-3-enoic acid + CoASH; reference: Griffiths ET, Bociek SM, Harries PC, Jeffcoat R, Sissons DJ, Trudgill PW. J Bacteriol (1987) 169(11): 4972-9.
Shares reactions with the pathways: Limonene.

Text map:
          alpha-Pinene                   alpha-Pinene                         alpha-Pinene
          Nocardia sp.                 Pseudomonas putida                  Pseudomonas putida
     Pseudomonas fluorescens                   |                              Nocardia sp.
                |                              |                                   |
      +---------------------+                  |                                   |
      |                     |                  |                                   |
      |                     |                  |                                   |
      |                     |                  |                                   |
      | alpha-pinene        | alpha-pinene     | alpha-pinene                      | alpha-pinene mono-
      | dehydrogenase       | lyase            | monooxygenase                     | oxygenase[NADH]
      |                     |                  |                                   |
      |                     |                  |                                   |
      V                     V                  |                                   V
   Myrtenol              Limonene              |                          alpha-Pinene oxide
      |                     |                  |                                   |
      |                     |                  |                                   |
      |                     |                  |                                   |
      | myrtenol            | limonene         |                                   | alpha-pinene
      | dehydrogenase       | 6-monooxygenase  |                                   | oxide lyase
      |                     |                  |                      +------------+
      |                     |                  |                      |
      V                     V                  V                      V
   Myrtenal              Carveol <-------- Pinocarveol       cis-2-Methyl-5-iso-  --> trans-2-Methyl-5-iso-
      |                     |   pinocarveol    |            propylhexa-2,5-dienal     propylhexa-2,5-dienal
      |                     |   isomerase      |                      |                         |
      |                     |                  |                      |                         |
      | myrtenal            | carveol          | pinocarveol          | cis-2-methyl-5-iso-     | trans-2-methyl-5-iso-
      | dehydrogenase       | dehydrogenase    | dehydrogenase        | propylhexa-2,5-dienal   | propylhexa-2,5-dienal
      |                     |                  |                      | dehydrogenase           | dehydrogenase
      |                     V                  |                      |                         |
      V                  to the                V                      V                         V
 Myrtenic acid      Limonene Pathway      Pinocarvone          cis-2-Methyl-5-          trans-2-Methyl-5-
                                                              isopropylhexa-2,5-        isopropylhexa-2,5-
                                                                dienoic acid              dienoic acid
                                                                      |                         |
                                                                      | cis-2-methyl-5-         | trans-2-methyl-5-
                                                                      | isopropylhexa-2,5-      | isopropylhexa-2,5-
                                                                      | dienoate-CoA ligase     | dienoate-CoA ligase
                                                                      |                         |
                                                                      v                         v
                                                               cis-2-Methyl-5-          trans-2-Methyl-5-
                                                              isopropylhexa-2,5-        isopropylhexa-2,5-
                                                                 dienoyl-CoA               dienoyl-CoA
                                                                      |                         |
                                                                      | enoyl-CoA hydratase     | enoyl-CoA hydratase
                                                                      |                         |
                                                                      |                         |
                                                                      +----> 3-Hydroxy-2,6- <---+
                                                                          dimethyl-5-methylene-
                                                                            heptanoyl-CoA
                                                                                   |
                                                                                   | 3-hydroxy-2,6-dimethyl-
                                                                                   | 5-methylene-heptanoyl-
                                                                                   | CoA dehydrogenase
                                                                                   |
                                                                                   v
                                                                             2,6-Dimethyl-5-
                                                                             methylene-3-oxo-
                                                                             heptanoyl-CoA
                                                                                   |
                                                                                   | 2,6-dimethyl-5-methylene-
                                                                                   | 3-oxo-heptanoyl-CoA
                                                                                   | C-acetyltransferase
                                                                                   |
                                                                                   v
                                                                            3-Isopropylbut-
                                                                              3-enoyl-CoA
                                                                                   |
                                                                                   | 3-isopropylbut-
                                                                                   | 3-enoyl CoA
                                                                                   | thioesterase
                                                                                   |
                                                                                   v
                                                                            3-Isopropylbut-3
                                                                              enoic acid